Opium alkaloids hydrochlorides (JP19)
KEGG drug D03445
Also called: Pan opin (TN)

## Properties
Source: Papaver somniferum

## Efficacy
Analgesic (narcotic)

## Class
Analgesic
DG01984  Opioid analgesics

## Classification
Therapeutic category of drugs in Japan > 8  Narcotics > 81  Alkaloidal narcotics > 811  Opium alkaloids > 8119  Others
Drug groups > Analgesic > DG01984  Opioid analgesics
Drugs listed in the Japanese Pharmacopoeia > Chemicals

## Comment
Opium alkaloid
Therapeutic category: 8119

## Cross-references
PubChem: 17397585
